Organism: Escherichia coli O17:K52:H18 (strain UMN026 / ExPEC)

Sub-pathway: S-adenosylmethioninamine from S-adenosyl-L-methionine
Step 1 of 1: S-adenosylmethionine decarboxylase proenzyme, gene speD (ECUMN_0117), UniProt B7N7Z0, EC 4.1.1.50
  S-adenosyl-L-methionine + H(+) = S-adenosyl 3-(methylsulfanyl)propylamine + CO2 [RHEA:15981]
  Cofactors: pyruvate
  Function: Catalyzes the decarboxylation of S-adenosylmethionine to S-adenosylmethioninamine (dcAdoMet), the propylamine donor required for the synthesis of the polyamines spermine and spermidine from the diamine putrescine.
  Evidence for the pathway: by sequence model

Pathway: S-adenosylmethioninamine biosynthesis (amine and polyamine biosynthesis) in Escherichia coli O17:K52:H18 (strain UMN026 / ExPEC).
